ureide biosynthesis

Organism: Mus musculus
Source: MouseCyc (gene list; steps from MetaCyc)

Reactions in order:
[inosine 5'-phosphate degradation]
1. IMP + H2O + NAD+ <=> XMP + NADH + H+ (EC 1.1.1.205; IMP-DEHYDROG-RXN)
2. XMP + H2O => xanthosine + phosphate (EC 3.1.3.5; XMPXAN-RXN)
3. xanthosine + phosphate <=> xanthine + α-D-ribose-1-phosphate (EC 2.4.2.1; XANTHOSINEPHOSPHORY-RXN)
4. xanthine + NAD+ + H2O <=> urate + NADH + H+ (EC 1.17.1.4; RXN0-901)
[urate conversion to allantoin I]
5. urate + dioxygen + H2O => (S)-5-hydroxyisourate + hydrogen peroxide (EC 1.7.3.3; URATE-OXIDASE-RXN)
6. (S)-5-hydroxyisourate + H2O => (S)-2-oxo-4-hydroxy-4-carboxy-5-ureidoimidazoline + H+ (EC 3.5.2.17; 3.5.2.17-RXN)
7. H+ + (S)-2-oxo-4-hydroxy-4-carboxy-5-ureidoimidazoline => (S)-(+)-allantoin + CO2 (EC 4.1.1.97; RXN-6201)

Genes (11): Xdh, Pnp2, Pnp, Nt5c2, Nt5dc2, Nt5c1b, Nt5e, Impdh2, Impdh1, Urah, Uox

Identifier: URSIN-PWY
Synonyms: ureide biogenesis
Pathway class: Amide, Amidine, Amine, and Polyamine Biosynthesis
Sub-pathways: urate conversion to allantoin I; inosine 5'-phosphate degradation
Linked pathways: IMP -> inosine-5'-phosphate biosynthesis II
Expected taxonomic range: Fabaceae
Key reactions: urate hydroxylase
